Target: IP3 kinase A
Class: enzyme
Family: Inositol 1,4,5-trisphosphate 3-kinases
Genes: human ITPKA; mouse Itpka; rat Itpka

Ligands:
1. GNF362 (inhibitor, inhibition; pIC50 7.7; human; PMID 26121493)